Organism: Homo sapiens

Regulation collected from pathway and interaction resources:
- Signalling regulators without a cited paper, each activates [this complex]: CUL4A+DDB1+ERCC6+ERCC8+RBX1 [KEGG-MEDICUS]

Intercellular roles and location: intracellular

Target: CUL4A+DDB1+ERCC6+ERCC8+POLR2A+POLR2B+POLR2C+POLR2D+POLR2E+POLR2F+POLR2G+POLR2H+POLR2I+POLR2J+POLR2J2+POLR2J3+POLR2K+POLR2L+POLR2M+RBX1+UVSSA
Identifier: complex of O15514_P0CAP2_P0DP91_P19387_P19388_P24928_P30876_P36954_P52434_P52435_P53803_P61218_P62487_P62875_P62877_Q13216_Q13619_Q16531_Q2YD98_Q9GZM3_Q9H1A7